Organism: Homo sapiens
Assembly: Heterotetramer

Components:
1. RBX1 (E3 ubiquitin-protein ligase RBX1, UniProt P62877), 1 copy
2. SKP1 (S-phase kinase-associated protein 1, UniProt P63208), 1 copy
3. CUL1 (Cullin-1, UniProt Q13616), 1 copy
4. FBXO33 (F-box only protein 33, UniProt Q7Z6M2), 1 copy

EC: 2.3.2.32
PDB structures: 1LDJ
Evidence: biological system reconstruction evidence based on inference from background scientific knowledge used in manual assertion (ECO:0005547)
References: PMID 34445249, PMID 15520277, PMID 16797541

Complex: SCF E3 ubiquitin ligase complex, FBXO33 variant
Complex Portal accession: CPX-7973
Also called: SCF-FBXO33 complex; CRL1-FBXO33 complex; SCF-FBX33 complex

E3 ubiquitin ligase which catalyzes the transfer of ubiquitin from an E2 enzyme to a substrate bound to a substrate receptor by promoting the formation of an isopeptide bond between the Ub carboxy-terminus and specific lysine side chains on the substrate. SCF-FBXO33 target proteins include the nucleic acid Y-box-binding protein YBX1 (P67809).

Properties: The cullin protein (CUL1) acts as an assembly factor that provides a scaffold for assembly of a RING box-domain protein (RBX1), the adaptor protein (SKP1) and a substrate receptor. CUL1 consists of an N-terminal helical region that adopts a long stalk-like structure and binds the SKP1-F box protein, and a C-terminal globular domain that binds RBX1. CUL1 binds the SKP1-F box protein complex through the N-terminal portion of its first cullin repeat interacting with both SKP1 and the F-box motif

Gene Ontology: SCF ubiquitin ligase complex (GO:0019005); SCF-dependent proteasomal ubiquitin-dependent protein catabolic process (GO:0031146); ubiquitin binding (GO:0043130); ubiquitin protein ligase activity (GO:0061630)